TXNDC8 (Homo sapiens): relations recorded in Comparative Toxicogenomics Database

TXNDC8 is affected by aflatoxin B1 [PMID 27153756].